EC 2.1.1.146: (iso)eugenol O-methyltransferase (BRENDA)
Reaction: S-adenosyl-L-methionine + Isoeugenol = S-adenosyl-L-homocysteine + isomethyleugenol
Class: Transferases > Transferring one-carbon groups > Methyltransferases
Synonyms: (iso)eugenol O-methyltransferase, AIMT1, allylphenol O-methyltransferase, chavicol O-methyltransferase, EOMT, eugenol methyltransferase, eugenol O-methyltransferase, eugenol-O-methyltransferase, IEMT, isoeugenol methyltransferase, isoeugenol-O-methyltransferase, methyltransferase, (iso)eugenol, methyltransferase, allylphenol O-, RcOMT1, S-adenosyl-L-methionine:(iso)eugenol O-methyltransferase
BRENDA pathways: phenylpropanoid biosynthesis
KEGG pathways: Phenylpropanoid biosynthesis
MetaCyc pathways: epoxypseudoisoeugenol-2-methylbutanoate biosynthesis; t-anethole biosynthesis; volatile cinnamoic ester biosynthesis

Wang, J.; Pichersky, E. Characterization of S-adenosyl-L-methionine:(iso)eugenol O-methyltransferase involved in floral scent production in Clarkia breweri (1998), Arch. Biochem. Biophys., 349, 153-160.
Organisms: Clarkia breweri
Protein: IEMT1 (O04385)
Substrates and products: S-adenosyl-L-methionine + eugenol -> S-adenosyl-L-homocysteine + methyleugenol; S-adenosyl-L-methionine + isoeugenol -> S-adenosyl-L-homocysteine + isomethyleugenol
Metals and ions: methylation of eugenol and isoeugenol
Inhibitors (-): Ca2+ (5 mM, weak inhibition); Cu2+ (5 mM, strong inhibition); Fe2+ (5 mM, strong inhibition); Fe3+ (5 mM, strong inhibition); K+ (5 mM, weak inhibition); Mg2+ (5 mM, 33% inhibition); Mn2+ (5 mM, strong inhibition); Na+ (5 mM, weak inhibition); NH4+ (5 mM, weak inhibition); Zn2+ (5 mM, strong inhibition)
KM: 0.007 mM for eugenol (plant-purified enzyme); 0.019 mM for S-adenosyl-L-methionine (recombinant enzyme); 0.027 mM for S-adenosyl-L-methionine (plant-purified enzyme); 0.03 mM for eugenol (recombinant enzyme); 0.058 mM for isoeugenol (plant-purified enzyme); 0.074 mM for isoeugenol (recombinant enzyme)
Source tissue: flower; petal
Subunits: dimer (2 * 40000, SDS-PAGE)
Molecular weight: 40000 Da (2 * 40000, SDS-PAGE); 88000 Da (gel filtration)
pH optimum: 7.5 (methylation of eugenol and isoeugenol)
Thermal stability: 35 °C (30 min, stable up to); 45 °C (30 min, activity is dramatically decreased)
Cloning: expression in Escherichia coli

Wang, J.; Dudareva, N.; Bhakta, S.; Raguso, R.A.; Pichersky, E. Floral scent production in Clarkia breweri (Onagraceae). II. Localization and development modulation of the enzyme S-adenosyl-L-methionine:(iso)eugenol O-methyltransferase and phenylpropanoid emission (1997), Plant Physiol., 114, 213-221.
Organisms: Clarkia breweri
Protein: IEMT1 (O04385)
Substrates and products: S-adenosyl-L-methionine + eugenol -> S-adenosyl-L-homocysteine + methyleugenol; S-adenosyl-L-methionine + isoeugenol -> S-adenosyl-L-homocysteine + isomethyleugenol
Source tissue: petal; stamen; style
Cloning: expression in Escherichia coli

Gang, D.R.; Lavid, N.; Zubieta, C.; Chen, F.; Beuerle, T.; Lewinsohn, E.; Noel, J.P.; Pichersky, E. Characterization of phenylpropene O-methyltransferases from sweet basil: facile change of substrate specificity and convergent evolution within a plant O-methyltransferase family (2002), Plant Cell, 14, 505-519.
Organisms: Ocimum basilicum
Protein: EOMT1 (Q93WU2) (variety EMX-1)
Substrates and products: S-adenosyl-L-methionine + chavicol -> S-adenosyl-L-homocysteine + estragol (24% of the activity with eugenol); S-adenosyl-L-methionine + eugenol -> S-adenosyl-L-homocysteine + methyleugenol; S-adenosyl-L-methionine + guaiacol -> S-adenosyl-L-homocysteine + 1,2-dimethoxybenzene (29.9% of the activity with eugenol); S-adenosyl-L-methionine + isoeugenol -> S-adenosyl-L-homocysteine + isomethyleugenol (26% of the activity with eugenol); S-adenosyl-L-methionine + trans-isoeugenol -> S-adenosyl-L-homocysteine + (E)-2',3'-dimethoxy-1-propenylbenzene
KM: 0.003 mM for eugenol; 0.005 mM for S-adenosyl-L-methionine; 0.007 mM for chavicol; 0.01 mM for trans-isoeugenol
kcat: 0.00087 s-1 for chavicol; 0.0013 s-1 for t-isoeugenol; 0.0031 s-1 for eugenol
Source tissue: leaf (young); trichome
Subunits: dimer (2 * 40000, SDS-PAGE)
Molecular weight: 40000 Da (2 * 40000, SDS-PAGE); 81000 Da (gel filtration)
pH optimum: 7-8
Purification: partial

Wu, S.; Watanabe, N.; Mita, S.; Ueda, Y.; Shibuya, M.; Ebizuka, Y. Two O-methyltransferases isolated from flower petals of Rosa chinensis var. spontanea involved in scent biosynthesis (2003), J. Biosci. Bioeng., 96, 119-128.
Organisms: Rosa chinensis
Protein: var. spontanea
Substrates and products: S-adenosyl-L-methionine + 2-methoxy-4-methylphenol -> S-adenosyl-L-homocysteine + 1,2-dimethoxy-4-methylbenzene (16.8% of the activity with eugenol); S-adenosyl-L-methionine + 2-methoxyphenol -> S-adenosyl-L-homocysteine + ? (4% of the activity with eugenol); S-adenosyl-L-methionine + eugenol -> S-adenosyl-L-homocysteine + methyleugenol; S-adenosyl-L-methionine + isoeugenol -> S-adenosyl-L-homocysteine + methylisoeugenol (75% of the activity with eugenol); S-adenosyl-L-methionine + zingerone -> S-adenosyl-L-homocysteine + 4-(3,4-dimethoxyphenyl)-butan-2-one (26.8% of the activity with eugenol)
KM: 0.159 mM for eugenol; 0.214 mM for isoeugenol
kcat: 0.019 s-1 for eugenol; 0.031 s-1 for isoeugenol
Names used: RcOMT1

Barkman, T.J. Evidence for positive selection on the floral scent gene isoeugenol-O-methyltransferase (2003), Mol. Biol. Evol., 20, 168-172.
Organisms: Clarkia breweri
Natural substrates and products: S-adenosyl-L-methionine + eugenol -> S-adenosyl-L-homocysteine + methyleugenol (the enzyme is involved in the production of the floral volatile compounds methyleugenol and methylisoeugenol); S-adenosyl-L-methionine + isoeugenol -> S-adenosyl-L-homocysteine + methylisoeugenol (the enzyme is involved in the production of the floral volatile compounds methyleugenol and methylisoeugenol)
Substrates and products: S-adenosyl-L-methionine + eugenol -> S-adenosyl-L-homocysteine + methyleugenol; S-adenosyl-L-methionine + isoeugenol -> S-adenosyl-L-homocysteine + methylisoeugenol
Names used: IEMT; isoeugenol-O-methyltransferase

Koeduka, T.; Baiga, T.J.; Noel, J.P.; Pichersky, E. Biosynthesis of t-anethole in anise: characterization of t-anol/isoeugenol synthase and an O-methyltransferase specific for a C7-C8 propenyl side chain (2009), Plant Physiol., 149, 384-394.
Organisms: Pimpinella anisum
Substrates and products: no substrate: chavicol, eugenol, guaiacol, caffeic acid, 2-propylphenol; S-adenosyl-L-methionine + 5-methoxyeugenol -> S-adenosyl-L-homocysteine + ? (about 18% of the activity with isoeugenol); S-adenosyl-L-methionine + dihydrochavicol -> S-adenosyl-L-homocysteine + ? (about 23% of the activity with isoeugenol); S-adenosyl-L-methionine + dihydroeugenol -> S-adenosyl-L-homocysteine + methyldihydroeugenol (about 50% of the activity with isoeugenol); S-adenosyl-L-methionine + isoeugenol -> S-adenosyl-L-homocysteine + methylisoeugenol (methylation of the p-OH group); S-adenosyl-L-methionine + t-anol -> S-adenosyl-L-homocysteine + t-anethole (methylation of the p-OH group. 45% of the rate with isoeugenol)
Inhibitors (-): Cu2+ (2.5 mM, 97% inhibition); Fe2+ (2.5 mM, 47% inhibition); Mn2+ (2.5 mM, 35% inhibition); not inhibitory: 2.5 mM K+, Na+, Ca2+, and Mg2+; Zn2+ (2.5 mM, 97% inhibition)
KM: 0.0193 mM for isoeugenol (pH 7.5, 25°C); 0.0545 mM for S-adenosyl-L-methionine (pH 7.5, 25°C)
kcat: 0.015 s-1 for isoeugenol (pH 7.5, 25°C)
kcat/KM: 0.78 mM-1 s-1 for isoeugenol (pH 7.5, 25°C)
Source tissue: fruit (expression throughout the plant with highest level in developing fruit); expression throughout the plant with highest level in developing fruit
pH optimum: 7.5-8
pH range: 6-9
Thermal stability: 20 °C (stable for at least 30 min); 37 °C (stable for at least 30 min); 50 °C (30 min, 88% residual activity); 65 °C (30 min, less than 5% residual activity)
Cloning: expression in Escherichia coli
Names used: AIMT1

Tarchoune, I.; Baâtour, O.; Harrathi, J.; Hamdaoui, G.; Lachaâl, M.; Ouerghi, Z.; Marzouk, B. Effects of two sodium salts on fatty acid and essential oil composition of basil (Ocimum basilicum L.) leaves (2013), Acta Physiol. Plant., 35, 2365-2372.
Organisms: Ocimum basilicum
Natural substrates and products: S-adenosyl-L-methionine + isoeugenol -> S-adenosyl-L-homocysteine + isomethyleugenol
Source tissue: leaf

Renu, I.K.; Haque, I.; Kumar, M.; Poddar, R.; Bandopadhyay, R.; Rai, A.; Mukhopadhyay, K. Characterization and functional analysis of eugenol O-methyltransferase gene reveal metabolite shifts, chemotype specific differential expression and developmental regulation in Ocimum tenuiflorum L (2014), Mol. Biol. Rep., 41, 1857-1870.
Organisms: Ocimum tenuiflorum
Protein: EOMT1 (Q93WU2) (synonym Ocimum sanctum)
Natural substrates and products: S-adenosyl-L-methionine + isoeugenol -> S-adenosyl-L-homocysteine + isomethyleugenol
Expression: up-regulated (the enzyme exhibits enhanced expression in juvenile stage that increases further during preflowering but decreases at flowering and further at postflowering)
Source tissue: leaf
Subunits: x * 22490, calculated from amino acid sequence
Molecular weight: 22490 Da (x * 22490, calculated from amino acid sequence)
pI: 8.4 (calculated from amino acid sequence)
Names used: EOMT; eugenol-O-methyltransferase

Cai, Y.; Bhuiya, M.; Shanklin, J.; Liu, C. Engineering a monolignol 4-O-methyltransferase with high selectivity for the condensed lignin precursor coniferyl alcohol (2015), J. Biol. Chem., 290, 26715-26724 .
Organisms: Clarkia breweri
Protein: IEMT1 (O04385)
Substrates and products: substrate specificities of engineered monolignol 4-O-methyltransferases, MOMT3, MOMT4, MOMT5, MOMT8, and MOMT9; S-adenosyl-L-methionine + caffeyl alcohol -> S-adenosyl-L-homocysteine + 4-methoxycaffeyl alcohol; S-adenosyl-L-methionine + coniferyl alcohol -> S-adenosyl-L-homocysteine + 4-methoxyconiferyl alcohol; S-adenosyl-L-methionine + coumaryl alcohol -> S-adenosyl-L-homocysteine + 4-methoxycoumaryl alcohol; S-adenosyl-L-methionine + monolignol -> S-adenosyl-L-homocysteine + 4-O-methylmonolignol; S-adenosyl-L-methionine + sinapyl alcohol -> S-adenosyl-L-homocysteine + 4-methoxysinapyl alcohol
Cofactors: S-adenosyl-L-methionine
KM: 0.0114 mM for coniferyl alcohol (pH 7.5, 30°C, recombinant enzyme mutant MOMT5); 0.0147 mM for sinapyl alcohol (pH 7.5, 30°C, recombinant enzyme mutant MOMT5); 0.0161 mM for coniferyl alcohol (pH 7.5, 30°C, recombinant enzyme mutant MOMT8); 0.0161 mM for coniferyl alcohol (pH 7.5, 30°C, recombinant enzyme mutant MOMT9); 0.0263 mM for sinapyl alcohol (pH 7.5, 30°C, recombinant enzyme mutant MOMT8); 0.0681 mM for sinapyl alcohol (pH 7.5, 30°C, recombinant enzyme mutant MOMT4); 0.1095 mM for sinapyl alcohol (pH 7.5, 30°C, recombinant enzyme mutant MOMT9); 0.1187 mM for sinapyl alcohol (pH 7.5, 30°C, recombinant enzyme mutant MOMT3); 0.1926 mM for coniferyl alcohol (pH 7.5, 30°C, recombinant enzyme mutant MOMT4); 0.1985 mM for coniferyl alcohol (pH 7.5, 30°C, recombinant enzyme mutant MOMT3)
kcat: 0.006 s-1 for sinapyl alcohol (pH 7.5, 30°C, recombinant enzyme mutant MOMT8); 0.017 s-1 for sinapyl alcohol (pH 7.5, 30°C, recombinant enzyme mutant MOMT9); 0.033 s-1 for sinapyl alcohol (pH 7.5, 30°C, recombinant enzyme mutant MOMT5); 0.049 s-1 for coniferyl alcohol (pH 7.5, 30°C, recombinant enzyme mutant MOMT8); 0.063 s-1 for coniferyl alcohol (pH 7.5, 30°C, recombinant enzyme mutant MOMT9); 0.069 s-1 for coniferyl alcohol (pH 7.5, 30°C, recombinant enzyme mutant MOMT5); 0.173 s-1 for sinapyl alcohol (pH 7.5, 30°C, recombinant enzyme mutant MOMT3); 0.247 s-1 for coniferyl alcohol (pH 7.5, 30°C, recombinant enzyme mutant MOMT3); 0.271 s-1 for sinapyl alcohol (pH 7.5, 30°C, recombinant enzyme mutant MOMT4); 0.528 s-1 for coniferyl alcohol (pH 7.5, 30°C, recombinant enzyme mutant MOMT4)
kcat/KM: 0.16 mM-1 s-1 for sinapyl alcohol (pH 7.5, 30°C, recombinant enzyme mutant MOMT9); 0.23 mM-1 s-1 for sinapyl alcohol (pH 7.5, 30°C, recombinant enzyme mutant MOMT8); 1.24 mM-1 s-1 for coniferyl alcohol (pH 7.5, 30°C, recombinant enzyme mutant MOMT3); 1.46 mM-1 s-1 for sinapyl alcohol (pH 7.5, 30°C, recombinant enzyme mutant MOMT3); 2.25 mM-1 s-1 for sinapyl alcohol (pH 7.5, 30°C, recombinant enzyme mutant MOMT5); 2.74 mM-1 s-1 for coniferyl alcohol (pH 7.5, 30°C, recombinant enzyme mutant MOMT4); 3.04 mM-1 s-1 for coniferyl alcohol (pH 7.5, 30°C, recombinant enzyme mutant MOMT8); 3.91 mM-1 s-1 for coniferyl alcohol (pH 7.5, 30°C, recombinant enzyme mutant MOMT9); 3.98 mM-1 s-1 for sinapyl alcohol (pH 7.5, 30°C, recombinant enzyme mutant MOMT4); 6.05 mM-1 s-1 for coniferyl alcohol (pH 7.5, 30°C, recombinant enzyme mutant MOMT5)
Specific activity: 0.0017 µmol/min/mg (enzyme variant MOMT4, pH 7.5, 30°C, substrate caffeyl alcohol); 0.0025 µmol/min/mg (enzyme variant MOMT8, pH 7.5, 30°C, substrate coumaryl alcohol); 0.0037 µmol/min/mg (enzyme variant MOMT9, pH 7.5, 30°C, substrate coumaryl alcohol); 0.0055 µmol/min/mg (enzyme variant MOMT4, pH 7.5, 30°C, substrate coumaryl alcohol); 0.0065 µmol/min/mg (enzyme variant MOMT5, pH 7.5, 30°C, substrate caffeyl alcohol); 0.0077 µmol/min/mg (enzyme variant MOMT8, pH 7.5, 30°C, substrate sinapyl alcohol); 0.0096 µmol/min/mg (enzyme variant MOMT5, pH 7.5, 30°C, substrate coumaryl alcohol); 0.0098 µmol/min/mg (enzyme variant MOMT9, pH 7.5, 30°C, substrate sinapyl alcohol); 0.0108 µmol/min/mg (enzyme variant MOMT8, pH 7.5, 30°C, substrate caffeyl alcohol); 0.0129 µmol/min/mg (enzyme variant MOMT9, pH 7.5, 30°C, substrate caffeyl alcohol); 0.0396 µmol/min/mg (enzyme variant MOMT5, pH 7.5, 30°C, substrate sinapyl alcohol); 0.0514 µmol/min/mg (enzyme variant MOMT8, pH 7.5, 30°C, substrate coniferyl alcohol); 0.0668 µmol/min/mg (enzyme variant MOMT4, pH 7.5, 30°C, substrate coniferyl alcohol); 0.0683 µmol/min/mg (enzyme variant MOMT9, pH 7.5, 30°C, substrate coniferyl alcohol); 0.0796 µmol/min/mg (enzyme variant MOMT4, pH 7.5, 30°C, substrate sinapyl alcohol); 0.0806 µmol/min/mg (enzyme variant MOMT5, pH 7.5, 30°C, substrate coniferyl alcohol); 0.1929 µmol/min/mg (enzyme variant MOMT3, pH 7.5, 30°C, substrate sinapyl alcohol); 0.3463 µmol/min/mg (enzyme variant MOMT3, pH 7.5, 30°C, substrate coniferyl alcohol)
Function: homology modeling and substrate docking analysis of enzyme mutant MOMT8, substrate binding in crystal structures of MOMTs, overview
Variants: a number of monolignol 4-O-methyltransferase variants (MOMTs) are evolved that can trans-methylate the para-hydroxyls of monolignols, which prevents the incorporation of modified precursors into the lignin polymer by disrupting oxidative radical formation. The engineered enzyme is biochemically active against both coniferyl and sinapyl alcohol with similar catalytic turnover rates (e.g. MOMT3 and 4). Therefore, the transgenic plants with overexpressed MOMT maintained similar monomer composition and lignin structure as the wild-type plants; T133L/E165I/F175I/F166W/H169F (a promiscuous O-methyltransferase is incrementally evolved to constrain its substrate specificity to guaiacyl lignin precursors. The enzyme with nine amino acid substitutions is functionally specialized for selectively methylating the condensed lignin precursors. Specific remodeling the active site of a monolignol 4-O-methyltransferase creates an enzyme that specifically methylates the condensed guaiacyl lignin precursor coniferyl alcohol. The engineered promiscuous enzyme MOMT5 is built by remodelling of its substrate binding pocket by the addition of four substitutions, i.e. M26H, S30R, V33S, and T319M, yielding a mutant enzyme capable of discriminately etherifying the para-hydroxyl of coniferyl alcohol even in the presence of excess sinapyl alcohol. The engineered enzyme variant has a substantially reduced substrate binding pocket that imposes a clear steric hindrance thereby excluding bulkier lignin precursors)
pH optimum: 7.5 (assay at)
Temperature optimum: 30 °C (assay at)
Crystal structure: purified recombinant MOMT5 and MOMT9 enzyme variants in complex with S-adenosyl-L-homocysteine (SAH), coniferyl alcohol, or sinapyl alcohol, hanging drop vapor diffusion method, crystallization from 22% (w/v) PEG 4000, 0.3 M Mg(NO3)2, pH 7.2, 1 mM DTT, 1 mM SAH, and 1 mM monolignols, X-ray diffraction structure determination and analysis at 1.60-1.73 A resolution, modeling
Names used: MOMT5; monolignol 4-O-methyltransferase